CGS 35601
organism not stated, Comparative Toxicogenomics Database, MeSH C511403

CGS 35601 results in decreased activity of protein:
- ACE, ECE1, MME (PMID 16364833)
